Pathway: selenocysteinyl-tRNA(Sec) biosynthesis
Organism: Lacticaseibacillus paracasei (strain ATCC 334 / BCRC 17002 / CCUG 31169 / CIP 107868 / KCTC 3260 / NRRL B-441) (Lactobacillus paracasei)

Class: Aminoacyl-tRNA biosynthesis

Sub-pathway: L-seryl-tRNA(Sec) from L-serine and tRNA(Sec)
Step 1 of 1: Serine--tRNA ligase, gene serS (LSEI_1836), UniProt Q037M7, EC 6.1.1.11
  tRNA(Ser) + L-serine + ATP = L-seryl-tRNA(Ser) + AMP + diphosphate + H(+) [RHEA:12292]
  tRNA(Sec) + L-serine + ATP = L-seryl-tRNA(Sec) + AMP + diphosphate + H(+) [RHEA:42580]
  Location: Cytoplasm
  Function: Catalyzes the attachment of serine to tRNA(Ser). Is also able to aminoacylate tRNA(Sec) with serine, to form the misacylated tRNA L-seryl-tRNA(Sec), which will be further converted into selenocysteinyl-tRNA(Sec).
  Evidence for the pathway: by sequence model
